Organism: Homo sapiens
Source: PhosphoSitePlus regulatory sites

Modified sites with a known effect (2):
- R82 dimethylation: RGAQGAGrRRRAGGP | function: molecular association, regulation; intracellular localization | process: cell differentiation, inhibited | protein binding: SMAD1 (induced) | note: Disrupts SMAD1-SMAD4 complex formation,required for nuclear localization of SMAD1, promotes cell invasion, inhibits osteogenic differentiation | PMID 33667543
- K173 ubiquitylation: LLLEQELkTVTYSLL | domain MH1 | function: molecular association, regulation; phosphorylation | process: cell differentiation, induced; transcription, induced; signaling pathway regulation | protein binding: ALK2 (disrupted) | note: enhances Smad1 phosphorylation | PMID 23455153

Protein: SMAD6 (SMAD family member 6)
Protein type: DNA-binding; Transcription factor
UniProt: O43541
